Amino acid metabolism: Valine, Leucine and Isoleucine biosynthesis in Synechocystis sp. PCC 6803
Subsystem of iSynCJ816, a genome-scale metabolic model of Synechocystis sp. PCC 6803. It holds 2 reactions and 1 gene.
The model file names no subsystems; reactions are grouped by the subsystem or pathway that their identifiers have in BiGG, VMH, KEGG or MetaCyc, so a group may be only a fragment of its pathway.

- (S)-2-Aceto-2-hydroxybutanoate → (R)-3-Hydroxy-3-methyl-2-oxopentanoate in the cytosol. Ketol-acid reductoisomerase, encoded by ilvC [SGL_RS17215].
- (R)-3-Hydroxy-3-methyl-2-oxopentanoate + H+ + NADPH → (R)-2,3-Dihydroxy-3-methylpentanoate + NADP+ in the cytosol. Ketol-acid reductoisomerase, (R)-2,3-Dihydroxy-3-methylpentanoate forming, encoded by ilvC [SGL_RS17215].